Pathway: L-threonine biosynthesis
Organism: Streptococcus pneumoniae (strain Hungary19A-6)

Class: Amino-acid biosynthesis

Sub-pathway: L-threonine from L-aspartate
Step 4 of 5: Homoserine kinase, gene thrB (SPH_1492), UniProt B1ICG1, EC 2.7.1.39
  L-homoserine + ATP = O-phospho-L-homoserine + ADP + H(+) [RHEA:13985]
  Location: Cytoplasm
  Function: Catalyzes the ATP-dependent phosphorylation of L-homoserine to L-homoserine phosphate.
  Evidence for the pathway: by sequence model
